Organism: Escherichia coli O7:K1 (strain IAI39 / ExPEC)

Member: Glycerol-3-phosphate dehydrogenase [NAD(P)+], gene gpsA (ECIAI39_4129), UniProt B7NPB7, EC 1.1.1.94
  dihydroxyacetone phosphate + NADH + H(+) => sn-glycerol 3-phosphate + NAD(+) [RHEA:11092]
  dihydroxyacetone phosphate + NADPH + H(+) => sn-glycerol 3-phosphate + NADP(+) [RHEA:11096]
  Location: Cytoplasm
  Evidence for the pathway: by sequence model

Pathway: glycerophospholipid metabolism (membrane lipid metabolism) in Escherichia coli O7:K1 (strain IAI39 / ExPEC).
